HPGD: pathway-derived functional interactions
Reactome functional interaction network. Organism: Homo sapiens.

HPGD is acted on by [expression control] ATF4, CREB1, ETS1, ETV4.